A pathway in Mus musculus.

Interactions:
- Benzoic acid + ATP is converted to Benzoic acid AMP ester + Phosphate
- Benzoic acid AMP ester is converted to AMP
- Benzoic acid AMP ester is converted to Benzoyl-CoA (catalysed by Acss2)
- Benzoyl-CoA is converted to Coenzyme A
- Benzoyl-CoA leads to hippuric acid (catalysed by Glyat:GLYATL2:GLYATL1 complex)
- Acetyl CoA leads to Benzoyl-CoA
- glycine is converted to hippuric acid

Genes and proteins (2): Glyat, Acss2

Metabolites: hippuric acid (HMDB0000714), Coenzyme A (HMDB0001423), Phosphate (HMDB0001429), Acetyl CoA (CAS 72-89-9), glycine (HMDB0000123), ATP (HMDB0000538), Benzoic acid (HMDB0001870), Benzoyl-CoA (HMDB0002252), AMP (HMDB0000045), Benzoic acid AMP ester (HMDB0001870)

This is the pathway: Amino acid conjugation of benzoic acid
Organism: Mus musculus. WikiPathways WP1252.
This pathway was inferred from Homo sapiens pathway WP521(r29685)] with a 50% conversion rate.
Classified as: amino acid metabolic pathway

Despite being the first conjugation reaction demonstrated in humans, amino acid conjugation as a route of metabolism of xenobiotic carboxylic acids is not well characterised. This is principally due to the small number and limited structural diversity of xenobiotic substrates for amino acid conjugation. Unlike CYP and uridine 5′-diphosphate glucuronosyltransferase, which are localised in the endoplasmic reticulum, the enzymes of amino acid conjugation reside in mitochondria. Unique among drug metabolism pathways, amino acid conjugation involves initial formation of a xenobiotic acyl-CoA thioester that is then conjugated principally with glycine in humans. Exogenously administered benzoic acid is metabolised to hippuric acid with a conjugation reaction in humans (as discovered in the first metabolism study in humans).